Metabolic model of Desulfosporosinus sp
Long-Term Transcriptional Activity at Zero Growth of a Cosmopolitan Rare Biosphere Member. Bela Hausmann, et al. mBio. 2019 Jan-Feb;10(1):e02189-18. PMC6372793, F1

Metabolic model of Desulfosporosinus sp. MAG SbF1. Gene expression stimulated by specific substrates in combination with sulfate is indicated by colored points. Paralogous genes are indicated by an underscore followed by a number. Plus signs indicates proposed protein complexes. Details for all genes are given in a, and transcription patterns are shown in . For the citric acid cycle and anaplerotic reactions, carriers of reducing equivalents and further by-products are not shown. The following abbreviations were used: X, unknown reducing equivalent carrier, e.g., NAD+ or ferredoxin; WL, Wood-Ljungdahl pathway consisting of enzymes encoded by the acs operon, MetF, FolD, FchA, and Fhs; TCA, citric acid cycle; FDH, formate dehydrogenase; Hase, hydrogenase; NDH-1, NADH dehydrogenase 1; LDH, lactate dehydrogenase.
